Automatic matches of the figure's words to Homo sapiens gene names (unchecked): BDNF, MIR567, PIK3AP1, CCL18, HDAC7, CYLD, CEMIP, CCL22, MTOR, COL1A1, PTEN

Caption: A simplified representation of the phosphoinositide 3-kinase/Akt/mammalian target of rapamycin (PI3K/Akt/mTOR) signalling pathway and the involvement of downregulated microRNAs (miRNAs) in its regulation
Paper: Non-Coding RNA as Biomarkers and Their Role in the Pathogenesis of Gastric Cancer—A Narrative Review. Estera Bakinowska, et al. Int J Mol Sci. 2024 May;25(10). PMC11121563, F1
Pathway figure: Non-Coding RNA as Biomarkers and Their Role in the Pathogenesis of Gastric Cancer—A Narrative Review
